Organism: Methanosarcina barkeri (strain Fusaro / DSM 804)

Member: Triosephosphate isomerase, gene tpiA (Mbar_A0934), UniProt Q46DY6, EC 5.3.1.1
  D-glyceraldehyde 3-phosphate = dihydroxyacetone phosphate [RHEA:18585]
  Location: Cytoplasm
  Function: Involved in the gluconeogenesis. Catalyzes stereospecifically the conversion of dihydroxyacetone phosphate (DHAP) to D-glyceraldehyde-3-phosphate (G3P).
  Evidence for the pathway: by sequence model

Pathway: gluconeogenesis (carbohydrate biosynthesis) in Methanosarcina barkeri (strain Fusaro / DSM 804).
